A human disease entry

Genes:
  TRRAP (transformation/transcription domain associated protein)

Networks:
  Double-strand break repair (nt06506)

Name of this disease: Developmental delay with or without dysmorphic facies and autism
KEGG disease H03144
Category: Congenital malformation

Developmental delay with or without dysmorphic facies and autism (DEDDFA) is a syndrome caused by mutations in TRRAP. Two distinct clinical spectra have been observed. The first is a complex, multi-system syndrome associated with various malformations of the brain, heart, kidneys, and genitourinary system, characterized by a wide range of intellectual functioning. The second spectrum manifests with autism spectrum disorder and/or intellectual disability and epilepsy. TRRAP encodes a multidomain protein kinase that works as a cofactor in cells to help mediate histone acetylation. It is broadly expressed in many tissues of the body and in the brain, and is also involved in DNA damage repair and chromatin remodeling.

Parent group:
  Neurodevelopmental disorder with histone modification defect
  Syndromic neurodevelopmental disorder

Classification:
  Human diseases in ICD-11 classification > 20 Developmental anomalies > LD90  Conditions with disorders of intellectual development as a relevant clinical feature
  Pathway-based classification of diseases > Replication, repair and transcription > nt06506  Double-strand break repair

Cross-references:
  ICD-11: LD90.Y
  OMIM: 618454

References:
  Cogne B et al. Missense Variants in the Histone Acetyltransferase Complex Component Gene TRRAP Cause Autism and Syndromic Intellectual Disability. Am J Hum Genet 104:530-541 (2019) doi:10.1016/j.ajhg.2019.01.010
  Mavros CF et al. De novo variant of TRRAP in a patient with very early onset psychosis in the context of non-verbal learning disability and obsessive-compulsive disorder: a  case report. BMC Med Genet 19:197 (2018) doi:10.1186/s12881-018-0711-9
